The Thiourea isosteres Family (TC 1.D.27)

Transporter Classification Database family. Class 1: Channels/Pores; subclass 1.D: Non-Ribosomally Synthesized Channels.

Compounds containing cyanoguanidine and 3-amino-1,2,4-benzothiadiazine-1,1-dioxide have been studied as anion receptors and transporters. Significant affinity for oxo-anions was observed in organic solution, and the receptors were found to function as transmembrane chloride/nitrate antiporters with transport rates enhanced in the presence of a valinomycin-K+ complex (Wenzel et al., 2011).

Gale and co-workers synthesized an extended series of 1-hexyl-3-phenylthioureas with variety of substituents on the 4-position of the phenyl ring (compounds 53–74 described in Fig 13 of Gale et al. 2017). Increases in lipophilicity resulted in increased anion transport, but transport was also related to the diffusion rate by which the carrier passed from one side to the other of the membrane as well as the anion binding capacity. Anions transported with different compounds included Cl- and other halogen anions as well as NO3-. See figure 16 in Gale et al. 2017 for the generalized structure of these thioureas (R1-φ-NH-CS-NH-R2) and Table 1 for the various compounds synthesized. Lipophilic thiourea derivatives that catalyze Cl-/NO3- and Cl-/HCO3- exchange reactions have also been described (Busschaert et al. 2010).

The generalized reaction catalyzed by these compounds is:

Anions (in) ⇌ Anions (out)